MIBiG BGC0001019: microsclerodermin M

Organism: Sorangium cellulosum (NCBI taxon 56)
Biosynthetic class: NRPS, Type I (release by macrolactamization); PKS, Type I
Locus: KF657738.1. Evidence linking the locus to the compound: Knock-out studies
Annotation: completeness complete, quality questionable.

Compounds
- microsclerodermin M: C44H54N8O12, 886.3861 Da; SMILES CN1CC(=O)N[C@H](CC2=CNC3=CC=CC=C23)C(=O)NCC(=O)NC[C@H](O)CC(=O)N[C@H]([C@H](O)[C@@H](O)CC=CC=CC=CC2=CC=CC=C2)[C@H](O)C(=O)N[C@@H]2CC(=O)N[C@@]2(O)CC1=O; bioactivity: antifungal; database ids npatlas:NPA08944

module 1 has 3 iterations, module 3 has 2 iterations as inferred from molecule structure.

Genes, in cluster order
- mscK (AHB82049.1; 415 aa, - strand): MFS transporter. role: transport
- mscJ (AHB82050.1; 257 aa, + strand): Thioesterase II. predicted role: biosynthetic, additional; domain order Thioesterase
- mscA (AHB82051.1; 3275 aa, + strand): polyketide synthase. role: scaffold biosynthesis; domain order CAL_domain - PKS_KR - PCP - PKS_KS(Hybrid-KS) - PKS_AT - PKS_DH - PKS_KR - PKS_PP
- mscB (AHB82052.1; 870 aa, + strand): polyketide synthase. role: scaffold biosynthesis; domain order PKS_KS(Hybrid-KS) - PKS_AT
- mscC (AHB82053.1; 1551 aa, + strand): polyketide synthase. role: scaffold biosynthesis; domain order PKS_KS(Hybrid-KS) - PKS_AT - PKS_KR - PKS_PP
- mscD (AHB82054.1; 900 aa, + strand): polyketide synthase. role: scaffold biosynthesis; domain order PKS_KS(Hybrid-KS) - PKS_DHt
- mscE (AHB82055.1; 446 aa, + strand): Putative Amidohydrolase
- mscF (AHB82056.1; 2273 aa, + strand): non ribosomal peptide synthetase. role: scaffold biosynthesis; domain order PP-binding - Aminotran_3 - Condensation_LCL - AMP-binding - PCP
- mscG (AHB82057.1; 1548 aa, + strand): polyketide synthase. role: scaffold biosynthesis; domain order PKS_KS(Hybrid-KS) - PKS_AT - PKS_KR - PCP
- mscH (AHB82058.1; 4141 aa, + strand): non ribosomal peptide synthetase. role: scaffold biosynthesis; domain order Condensation_LCL - AMP-binding - nMT - PCP - Condensation_LCL - AMP-binding - PCP - Epimerization - TIGR01720 - Condensation_DCL - AMP-binding - PCP
- mscI (AHB82059.1; 2901 aa, + strand): non ribosomal peptide synthetase/polyketide synthase. role: scaffold biosynthesis; domain order Condensation_LCL - AMP-binding - PCP - PKS_KS(Hybrid-KS) - PKS_AT - PKS_DHt - PKS_KR - PCP - Thioesterase

Assembly line
Module 5 on mscF (NRPS type1): condensation (LCL) - adenylation selecting asparagine [Feeding study; Structure-based inference; Sequence-based prediction]
Module 7 on mscH (NRPS type1): condensation (LCL) - adenylation selecting glycine [Structure-based inference; Sequence-based prediction] - methyltransferase
Module 8 on mscH (NRPS type1): condensation (LCL) - adenylation selecting tryptophan [Structure-based inference; Sequence-based prediction] - epimerase
Module 9 on mscH (NRPS type1): condensation (DCL) - adenylation selecting glycine [Structure-based inference; Sequence-based prediction]
Module 10 on mscI (NRPS type1): condensation (LCL) - adenylation selecting glycine [Structure-based inference; Sequence-based prediction]
Module 1 on mscA (PKS modular): ketosynthase - acyltransferase - ketoreductase (stereochemistry A) - dehydratase - ligase - ACP. iterative
Module 2 on mscB (PKS modular): ketosynthase - acyltransferase. skipped
Module 3 on mscC (PKS modular): ketosynthase - acyltransferase - ketoreductase (stereochemistry B) - ACP. iterative
Module 4 on mscD (PKS modular): ketosynthase - acyltransferase. skipped
Module 5 on mscF (PKS trans at starter): ACP
Module 6 on mscG (PKS modular): ketosynthase - acyltransferase - ketoreductase (stereochemistry A) - ACP
Module 11 on mscI (PKS modular): ketosynthase - acyltransferase - ketoreductase (stereochemistry A) - ACP

References: PMID 24124771